MNXR116762: reaction in the MetaNetX namespace

Reaction: a cleaved PqqA peptide C-terminus + a cleaved PqqA peptide N-terminus + a tripeptide + 2-amino-4-[5-(2-amino-2-carboxylatoethyl)-2-hydroxyphenyl]pentanedioate = a PqqA peptide with linked Glu-Tyr residues + 4 H2O
Not balanced or not checked.

The same reaction in each source database:
- MetaCyc RXN-11177: a PqqA peptide with linked Glu-Tyr residues + 4 H2O => 2-amino-4-[5-(2-amino-2-carboxylatoethyl)-2-hydroxyphenyl]pentanedioate + a tripeptide + a cleaved PqqA peptide N-terminus + a cleaved PqqA peptide C-terminus
